MNXR183730: violaxanthin:ascorbate oxidoreductase

Reaction: all-trans-zeaxanthin + H2O = all-trans-antheraxanthin + L-ascorbate
Not balanced or not checked.
Compounds:
- all-trans-zeaxanthin (MNXM1364630; chebi:27547), C40H56O2, charge 0, SMILES CC1=C(/C=C/C(C)=C/C=C/C(C)=C/C=C/C=C(C)/C=C/C=C(C)/C=C/C2=C(C)C[C@@H](O)CC2(C)C)C(C)(C)C[C@H](O)C1
- H2O (WATER; mnx:WATER), H2O, charge 0, SMILES [H]O[H]
- all-trans-antheraxanthin (MNXM586; chebi:27867), C40H56O3, charge 0, SMILES CC1=C(/C=C/C(C)=C/C=C/C(C)=C/C=C/C=C(C)/C=C/C=C(C)/C=C/[C@@]23O[C@]2(C)C[C@@H](O)CC3(C)C)C(C)(C)C[C@H](O)C1
- L-ascorbate (MNXM727871; chebi:38290), C6H7O6, charge -1, SMILES O=C1O[C@H]([C@@H](O)CO)C([O-])=C1O

The same reaction in each source database:
- ModelSEED rxn40893 (violaxanthin:ascorbate oxidoreductase): L-Ascorbate + H+ + Antheraxanthin = H2O + Zeaxanthin
